Colistin
Mus musculus, Comparative Toxicogenomics Database, MeSH D003091

Colistin results in increased expression of mRNA:
- Atg12, Atg5, Atg9a, Becn1, Nox4, Tgfb1 (PMID 35378205)
- Apaf1, Bax, Casp3, Casp9, Keap1 (PMID 34560125)

Colistin results in decreased expression of protein:
- Bcl2, Dgcr8, Hmox1, Mettl3, Nfe2l2 (PMID 34560125)
- Ndufb8, Sdhb, Uqcrc2 (PMID 35378205)

Colistin results in increased expression of protein:
- Apaf1, Bax, Keap1 (PMID 34560125)
- Nox4, Tgfb1, Tsc2 (PMID 35378205)

Colistin results in decreased expression of mRNA:
- Bcl2, Hmox1, Mettl3 (PMID 34560125)

Colistin results in increased cleavage of protein:
- Casp3, Casp8, Casp9 (PMID 34560125)

Colistin results in decreased expression of protein modified form:
- Akt1, Mtor (PMID 35378205)

Colistin results in increased activity of protein:
- Casp3, Casp9 (PMID 35378205)

Colistin results in decreased activity of protein:
- Cat (PMID 35378205)

Interactions in context:
- MRGPRB2 protein results in increased susceptibility to Colistin (PMID 31132327)

Effects on cell and tissue processes:
- Colistin results in increased apoptotic chromosome condensation, in Kidney (PMID 34560125)
- Colistin results in increased apoptotic process, in Kidney (PMID 34560125)
- Colistin results in decreased ATP hydrolysis activity, in Kidney (PMID 34560125)
- [MRGPRB2 protein results in increased susceptibility to Colistin] which affects cellular calcium ion homeostasis, in HEK293 Cells, Intracellular Space (PMID 31132327)
- Colistin results in increased cellular response to DNA damage stimulus, in Kidney (PMID 34560125)
- Colistin results in decreased glutathione peroxidase activity, in Kidney (PMID 34560125)
- Colistin results in increased histamine secretion by mast cell, in Blood (PMID 31132327)
- Colistin affects hydrogen peroxide metabolic process, in Kidney (PMID 34560125)
- [Colistin affects hydrogen peroxide metabolic process] which results in increased abundance of Hydrogen Peroxide, in Kidney (PMID 34560125)
- Colistin affects lipid catabolic process, in Kidney (PMID 34560125)
- [Colistin affects lipid catabolic process] which results in increased abundance of Malondialdehyde, in Kidney (PMID 34560125)
- Colistin results in increased lipid oxidation, in Lung (PMID 35378205)
- [Colistin results in increased lipid oxidation] which results in increased abundance of Malondialdehyde, in Lung (PMID 35378205)
- Colistin affects methylation, in Kidney (PMID 34560125)
- [Colistin affects methylation] which results in decreased abundance of N-methyladenosine, in Kidney (PMID 34560125)
- Colistin results in increased negative regulation of apoptotic process, in Lung (PMID 35378205)
- Colistin results in increased negative regulation of mitochondrion organization, in Lung, Mitochondria (PMID 35378205)
- Colistin results in increased negative regulation of superoxide dismutase activity, in Lung (PMID 35378205)
- Colistin results in increased protein lipidation involved in autophagosome assembly, in Lung (PMID 35378205)
- Colistin affects reactive oxygen species metabolic process, in Kidney (PMID 34560125)
- [Colistin affects reactive oxygen species metabolic process] which results in increased abundance of Reactive Oxygen Species, in Kidney (PMID 34560125)
- Colistin results in decreased superoxide dismutase activity, in Kidney (PMID 34560125)
